MNXR198017: 1-O-feruloyl beta-glucose:betanin O-feruloyl transferase

Reaction: D-glucose + lampranthin II + H(+) = Betanin + 1-O-[(E)-feruloyl]-beta-D-glucose
Mass and charge balanced.
Compounds:
- D-glucose (MNXM1364061; chebi:4167), C6H12O6, charge 0, SMILES OC[C@H]1OC(O)[C@H](O)[C@@H](O)[C@@H]1O
- lampranthin II (MNXM1371044; metacycM:CPD-15297), C34H33N2O16, charge -1, SMILES COC1=CC(/C=C/C(=O)OC[C@H]2O[C@@H](OC3=CC4=C(C=C3O)/[N+](=C/C=C3/C=C(C(=O)[O-])[NH2+][C@H](C(=O)[O-])C3)[C@@H](C(=O)[O-])C4)[C@H](O)[C@@H](O)[C@@H]2O)=CC=C1O
- H(+) (MNXM1; mnx:PROTON), H, charge 1, SMILES [H+]
- Betanin (MNXM1371651; chebi:3080), C24H26N2O13, charge 0, SMILES O=C(O)C1=C/C(=C/C=[N+]2/C3=CC(O)=C(O[C@@H]4O[C@H](CO)[C@@H](O)[C@H](O)[C@H]4O)C=C3C[C@H]2C(=O)[O-])C[C@@H](C(=O)O)N1
- 1-O-[(E)-feruloyl]-beta-D-glucose (MNXM13920; chebi:81321), C16H20O9, charge 0, SMILES COC1=CC(/C=C/C(=O)O[C@@H]2O[C@H](CO)[C@@H](O)[C@H](O)[C@H]2O)=CC=C1O
EC numbers: 2.3.1

The same reaction in each source database:
- MetaCyc RXN-14449 (1-O-feruloyl beta-glucose:betanin O-feruloyl transferase): betanin + 1-O-feruloyl-beta-D-glucose + H+ => lampranthin II + D-glucopyranose
